Regulated entity: STUB1
Type: protein
Organism: Homo sapiens
Identifier: Q9UNE7
Protein name: E3 ubiquitin-protein ligase CHIP

Curated causal relations that act on it:
- BAG1 (BAG family molecular chaperone regulator 1) up-regulates the activity of STUB1 by binding.
  Evidence (PMID 11676916; Chlorocebus aethiops, COS-1 cell): BAG-1 stimulates CHIP-induced degradation of the glucocorticoid hormone receptor (GR). A model for the cooperation of CHIP and BAG-1 in coupling Hsc/Hsp70 to the ubiquitin/proteasome system. CHIP associates with Hsc/Hsp70 via its TPR chaperone adaptor (TPR) and, at the same time, recruits E2 ubiquitin-conjugating enzymes of the Ubc4/5 family to the chaperone complex. BAG-1 binds to Hsp70 via its BAG domain (BAG) and utilizes its ubiquitin-like domain (ubl) for proteasomal association
- FBXO2 (F-box only protein 2) up-regulates the activity of STUB1 by binding.
  Evidence (PMID 16682404; Rattus norvegicus, PC-12 cell): Through this novel interaction, which is mediated by the TPR domain of CHIP and an N-terminal PEST domain of Fbx2, CHIP facilitates the ubiquitination and degradation of Fbx2-bound glycoproteins. This study highlights a novel mechanism of F-box protein-mediated ubiquitination that contributes to glycoprotein homeostasis.